Pathway figure: Otub1-mediated regulation of the IL-15 signaling pathway
Paper: Deubiquitinase Otub1 negatively regulates IL-15 signaling in CD8 T cells and NK cells. Matthew A. Huggins, et al. Cell Mol Immunol. 2019 Nov;16(11):846-847. PMC6828713, F1
Possible Homo sapiens genes, matched automatically to the figure's text: IL15, JAK1, OTUB1, MTOR

Caption: Otub1-mediated regulation of the IL-15 signaling pathway. a The heterodimeric IL-15Rβ /common γ chain (γc) receptor complex on CD8 T cells and NK cells recognizes IL-15 in complex with IL-15Rα from IL-15-producing cells. Engagement of the IL-15 receptor complex initiates a number of signaling cascades, including activation of PI3K. Ubiquitinated AKT is recruited to the membrane surface, where it activates mTOR, leading to downstream changes in cellular activation. Zhou et al. showed that Otub1 negatively regulates the IL-15 signaling pathway by deubiquitinating AKT, limiting mTOR activation. b When Otub1 is removed from CD8 T cells and NK cells, this pathway is left unchecked and causes increased signaling through mTOR. Otub1-deficient cells have enhanced effector function and clear pathogens and tumors more effectively. Otub1 KO also causes a break in self-tolerance and increases susceptibility to autoimmunity. Changes in Otub1-deficient cells are dependent upon intact IL-15 signaling
